Caption: Macrophages populating the atherosclerotic plaque express high surface density of the immuno-inhibitory ligand PD-L1 and suppress the induction of T-cell responses. Also, they are prone to release IL-1β and IL-6, two pro-inflammatory cytokines that enhance innate immunity and non-specific tissue inflammation.TCT; T cell receptor
Paper: THE IMMUNOINHIBITORY PD-1/PD-L1 PATHWAY IN INFLAMMATORY BLOOD VESSEL DISEASE. CORNELIA M. WEYAND, et al. J Leukoc Biol. 2018 Mar;103(3):565-575. PMC6457250, F4
Pathway figure: IMMUNOINHIBITORY PD-1/PD-L1 PATHWAY IN INFLAMMATORY BLOOD VESSEL DISEASE
